Ndufc2 (MGI:MGI:1344370)
GO-CAM causal activity model. Organism: Mus musculus.

Other statements:
- Ndufc2 (located in mitochondrial inner membrane) [high throughput direct assay: PMID 12865426]
- Ndufc2 (located in mitochondrion) [high throughput direct assay: PMID 18614015]